Quercetin inhibits overactivation of dormant PMFs induced by Cy
Quercetin prevents primordial follicle loss via suppression of PI3K/Akt/Foxo3a pathway activation in cyclophosphamide-treated mice. Jianghui Li, et al. Reprod Biol Endocrinol. 2021;19:63. PMC8063466, F4

Quercetin inhibits overactivation of dormant PMFs induced by Cy. In normal circumstances, the dormancy or activation of primordial follicles was regulated by PI3K signalling pathway and the inhibitor factors secreted by growing follicles, such as AMH. Cyclophosphamide disrupts the balance of the PI3K signalling pathway and decreases AMH level by inducing apoptosis in growing follicles, resulting in the overactivation of the primordial follicles and the burnout of the reserve. Coadministration of quercetin and Cy prevents the phosphorylation of PI3K/Akt/Foxo3a pathway members and maintains AMH level through reduced apoptosis in growing follicles to restore the ovary to a state of equilibrium

Candidate Homo sapiens genes, from OCR of the figure and alias matching: MTOR, RPS6, AMH
Candidate Mus musculus genes, from OCR of the figure and alias matching: cy, Mtor, Rps6, Amh
